Ingenuity Pathway Analysis (IPA) on genes modulated by BaP in G2/M-enriched MCF-7 cell cultures
Influence of cell cycle on responses of MCF-7 cells to benzo[a]pyrene. Hamza Hamouchene, et al. BMC Genomics. 2011;12:333-333. PMC3145607, F7

Ingenuity Pathway Analysis (IPA) on genes modulated by BaP in G2/M-enriched MCF-7 cell cultures. Gene lists of 1.5-fold differentially expressed genes in different phases were imported to IPA software, which revealed the involvement of several pathways and genes in the response to BaP. Three networks are shown here. Red colour denotes up-regulation and green colour denotes down-regulation. The IPA legend is shown in Additional file 6.

Text mining of the figure suggests these Homo sapiens genes: DLD, OSBPL6, EGR3, APBB2, PDHA1, NBN, AUTS2, PRKCA, COX6A2, PRKCE, BAX, TXNIP, HINT1, MEF2D, CNOT1, CARD6, ARNT, GSTM1, NFE2L2, DNAJB4, DNAJB9, HSF1, PGR, SH3RF1, COMP, CABLES2, SCAPER, SLC2A1, ANKRD29, UBE2K, SUMO1, NPM1, GLYCTK, TP53, MPHOSPH6, MGMT
